# chromosome alignment-maintaining phosphoprotein 1
KEGG ortholog K22593
Symbol: CHAMP1

[Diseases]
* Autosomal dominant intellectual developmental disorder (H00773)

[Functional classification]
* KEGG Orthology (KO) > Brite Hierarchies > Protein families: genetic information processing > Chromosome and associated proteins
* Chromosome and associated proteins > Eukaryotic type > Heterochromatin formation proteins > Other heterochromatin formation proteins

[Genes in model organisms]
* Homo sapiens (human): CHAMP1
* Mus musculus (house mouse): Champ1
* Rattus norvegicus (rat): Champ1

[References]
* Itoh G et al. CAMP (C13orf8, ZNF828) is a novel regulator of kinetochore-microtubule attachment. EMBO J 30:130-44 (2011) doi:10.1038/emboj.2010.276
